Organism: Homo sapiens
Source: Phosphatome, subfamily

Members (4):
DUSP14, DUSP18, DUSP21, DUSP28

Category: DSP14